BTF3 (basic transcription factor 3)
Signalling relations curated in SPIKE. Organism: Homo sapiens.

Upstream: ATM regulates (effect not stated) BTF3 by phosphorylation [Matsuoka 2007, PMID 17525332]
Downstream: BTF3 inhibits (-) GAL by transcription regulation [Wynick 1998, PMID 9770544]
Downstream: BTF3 activates (+) EPHB2 by transcription regulation [Kusumawidjaja 2007, PMID 17312387]
Interacts with: PINX1 (IP) [PMID 17353931]; EIF6 (Y2H) [PMID 17145710, 17353931]; IKBKE (Y2H) [PMID 17145710, 17353931]; ESR1 (Y2H) [PMID 18025262]; CSNK2B (IP) [PMID 16713569]; TRAF6 (Y2H) [PMID 17145710, 17353931]; PAK2 (Y2H) [PMID 17145710, 17353931]; H2AX (IP) [PMID 20000738]; HLA-B (Y2H) [PMID 17145710, 17353931]; ARF6 (Y2H) [PMID 17145710]; VHL (Y2H) [PMID 17145710]